Reaction: L-cysteate [side 1] = L-cysteate [side 2]
Mass and charge balanced. Transport between compartments.
Compounds:
- L-cysteate (MNXM713; chebi:58090), C3H6NO5S, charge -1, SMILES [NH3+][C@@H](CS(=O)(=O)[O-])C(=O)[O-]

The same reaction in each source database:
- BiGG: L-Cysteate [model boundary] = L-Cysteate [extracellular]
- BiGG: L-Cysteate [periplasm] = L-Cysteate [extracellular]
- ModelSEED: L-Cysteate [inside] = L-Cysteate [outside]
- VMH: L-cysteate(1-) [extracellular] => L-cysteate(1-) [periplasm]
- VMH: L-cysteate(1-) [cytosol] => L-cysteate(1-) [mitochondrion]

Names: L-Cysteate exchange; L-cysteate transport via ABC system (extracellular to periplasm); TR_met167_c_p; TR_met167_c_m; TR_met167_c_x

Source identifiers: BiGG EX_Lcyst_e, BiGG LCYSTtex, ModelSEED rxn33226, ModelSEED rxn33230, ModelSEED rxn33235, VMH LCYSTtex, VMH LCYSTtm
MetaNetX MNXR101035
